# Gq Muscarinic Smooth Muscle Contraction (SMP0126945, PW128561)

Organism: Homo sapiens
Category: Metabolite Pathway / Physiological

## Description
Gq protein alpha subunit is a family of heterotrimeric G protein alpha subunits. This family is also commonly called the Gq/11 (Gq/G11) family or Gq/11/14/15 family to include closely related family members. G alpha subunits may be referred to as Gq alpha, Gαq, or Gqα. Gq proteins couple to G protein-coupled receptors to activate beta-type phospholipase C (PLC-β) enzymes. PLC-β in turn hydrolyzes phosphatidylinositol 4,5-bisphosphate (PIP2) to diacyl glycerol (DAG) and inositol trisphosphate (IP3). IP3 acts as a second messenger to release stored calcium into the cytoplasm, while DAG acts as a second messenger that activates protein kinase C (PKC). Depending on the Gα subunit involved in the complex, the most well-known G-proteins are qualified as Gi, Gs, or Gq. They signal through different pathways. Gq proteins rely on enzymes of the phospholipase C family (PLC), while Gs and Gi proteins respectively stimulate and inhibit adenylate cyclase (AC) and thus act upon the amount of cytosolic cAMP. Contraction of smooth muscle is initiated by a Ca2+-mediated change in the thick filaments, whereas in striated muscle Ca2+ mediates contraction by changes in the thin filaments. In response to specific stimuli in smooth muscle, the intracellular concentration of Ca2+ increases, and this activator Ca2+ combines with the acidic protein calmodulin. This complex activates MLC kinase to phosphorylate the light chain of myosin (Fig. 1). Cytosolic Ca2+ is increased through Ca2+ release from intracellular stores (sarcoplasmic reticulum) as well as entry from the extracellular space through Ca2+ channels (receptor-operated Ca2+ channels). Agonists (norepinephrine, angiotensin II, endothelin, etc.) binding to serpentine receptors, coupled to a heterotrimeric G protein, stimulate phospholipase C activity. This enzyme is specific for the membrane lipid phosphatidylinositol 4,5-bisphosphate to catalyze the formation of two potent second messengers: inositol trisphosphate (IP3) and diacylglycerol (DG). The binding of IP3 to receptors on the sarcoplasmic reticulum results in the release of Ca2+ into the cytosol. DG, along with Ca2+, activates protein kinase C (PKC), which phosphorylates specific target proteins. There are several isozymes of PKC in smooth muscle, and each has a tissue-specific role (e.g., vascular, uterine, intestinal, etc.). In many cases, PKC has contraction-promoting effects such as phosphorylation of L-type Ca2+ channels or other proteins that regulate cross-bridge cycling. Muscarinic receptors that use Gq protein signalling to contract smooth muscles include the M3 receptors. The M3 muscarinic receptors are located at many places in the body. They are located in the smooth muscles of the blood vessels, as well as in the lungs. Because the M3 receptor is Gq-coupled and mediates an increase in intracellular calcium, it typically causes contraction of smooth muscle, such as that observed during bronchoconstriction and bladder voiding.

## Proteins
Myosin light chain kinase, smooth muscle (MYLK, Q15746); Myosin light chain 3 (MYL3, P08590); Inositol 1,4,5-trisphosphate receptor type 1 (ITPR1, Q14643); Voltage-dependent L-type calcium channel subunit beta-1 (CACNB1, Q02641); Voltage-dependent L-type calcium channel subunit alpha-1C (CACNA1C, Q13936); Voltage-dependent calcium channel subunit alpha-2/delta-1 (CACNA2D1, P54289); Calmodulin

## Genes in the diagram
PRKCA, GNAS, PLCB1, GNB1, PPP1CB, CALM1, GNGT1

## Compounds and other labels in the diagram
Acetylcholine ; Calcium; diacylglycerol; Guanosine diphosphate; Guanosine triphosphate; Inositol 1,4,5-trisphosphate; Magnesium; Manganese; Phosphatidylinositol 4,5-bisphosphate; Protein

## References
PMID 29126136, PMID 12648290, PMID 22001099, PMID 21873996, PMID 3417683, PMID 3357795, PMID 2789520, PMID 10198165, PMID 8575746, PMID 9160829, PMID 6385987, PMID 7925473